MNXR164674: reaction in the MetaNetX namespace

Reaction: 2 a reduced ferredoxin [iron-sulfur] cluster + 2 H(+) + O2 + (7R)-7-hydroxydeoxyspectinabilin = 2 an oxidized ferredoxin [iron-sulfur] cluster + spectinabilin + 2 H2O
Mass and charge balanced.

The same reaction in each source database:
- MetaCyc RXN-20240: (7R)-7-hydroxydeoxyspectinabilin + dioxygen + 2 a reduced ferredoxin [iron-sulfur] cluster + 2 H+ => spectinabilin + 2 an oxidized ferredoxin [iron-sulfur] cluster + 2 H2O
